Pathway figure: Turning the respiratory flexibility of Mycobacterium tuberculosis against itself
Paper: Turning the respiratory flexibility of Mycobacterium tuberculosis against itself. Dirk A. Lamprecht, et al. Nat Commun. 2016;7:12393. PMC4987515, F7

Caption: (a) In untreated Mtb the proton motive force (PMF) produced by the terminal oxidases is used by Complex V to produce ATP. AXP ratios allosterically regulate both glycolysis and the TCA cycle via feedback inhibition to maintain energy homeostasis. (b) In the presence of BDQ, Complex V and thus ATP production is inhibited. Although Complex V does not relieve the PMF, PMF is modulated by either intrinsic or extrinsic uncoupling, preventing back pressure. Without OXPHOS, ATP levels decline, relieving carbon catabolism and the TCA cycle of feedback inhibition. This increases production of reducing equivalents, which enter the ETC and increase OCR. As the feedback loop is broken by BDQ, this control system fails to regulate activity appropriately, and glycolysis and the TCA cycle accelerate to their maximum pace. (c) In the presence of Q203, Complex III is inhibited. Electrons reroute from the Complex III/IV pathway to the cytochrome bd pathway, which generates less PMF. This reduces the efficiency of OXPHOS, leading to declining ATP levels, a decrease in feedback inhibition of carbon catabolism and the TCA cycle, increased production of reducing equivalents and increased respiration. The feedback loop is still functional, and a new steady state is reached with reduced ATP levels. (d) In the presence of all three drugs, production of reducing equivalents is increased as discussed above. The increased flux of electrons through NDH2 enhances CFZ's ability to divert electrons to O2, causing the formation of toxic ROS.
